Pathway figure: Enhancement of Bone Regeneration Through the Converse Piezoelectric Effect, A Novel Approach for Applying Mechanical Stimulation
Paper: Enhancement of Bone Regeneration Through the Converse Piezoelectric Effect, A Novel Approach for Applying Mechanical Stimulation. Amber Carter, et al. Bioelectricity.  December 2021;3(4):255-271. PMC8742263, F2
Possible Homo sapiens genes, matched automatically to the figure's text: CTNNB1, SOST, SMAD5, SMAD1, RUNX2
Possible Mus musculus genes, matched automatically to the figure's text: Ctnnb1, Sost, ras, Smad5, Smad1, Smad4, Runx2, Smad3, Smad2

Caption: Mechanisms of bone cell response to mechanical stimulation. Defined bone cell mechanisms for the influx of calcium and ATP release, COX-2/PGE2 pathway, increased nitric oxide and OPG, growth factors, and the Wnt/β-catenin pathway. Overall, the effects of mechanical stimulation on bone show increased regeneration and decreased resorption. ATP, adenosine triphosphate; pERK1/2, phosphorylated (active)-extracellular signal-regulated kinases; P2 receptors, paracrine purinergic; COX-2, cyclooxygenase-2; PGE2, prostaglandin E2; NO, nitric oxide; OPG, osteoprotegerin; RANK, receptor activator of nuclear factor-κB; RANKL, nuclear kappa-B ligand; IGF, insulin-like growth factors; TGF-β, transforming growth factor β; BMP, bone morphogenic protein; PI3K, phosphoinositide 3-kinases; AKT, protein kinase B; Ras/MAPK, mitogen-activated protein kinase; ERK, extracellular signal-regulated kinases; Runx2, runt-related transcription factor 2; Wnt, wingless-related integration site; SOST, sclerostin encoding gene; LRP, lipoprotein receptor-related protein.
